PHKA1 (phosphorylase kinase regulatory subunit alpha 1)
Oryctolagus cuniculus, PhosphoSitePlus kinase-substrate dataset

Notation: residue and position, then seven residues on each side, with modifiable residues in lower case

Substrates (1):
- PHKA1 (phosphorylase kinase regulatory subunit alpha 1): S972 KEFGVERsVRPTDSN (in vitro); S1007 TGIMQLKsEIKQVEF (in vitro); S985 SNVSPAIsIHEIGAV (in vitro)
